MPDU1: pathway-derived functional interactions
Reactome functional interaction network. Organism: Homo sapiens.

- MPDU1 acts on [activation] ALG12, ALG3, ALG9.